Relations of Homo sapiens FAM167B in Comparative Toxicogenomics Database, through Pathway Commons

FAM167B is affected by Resveratrol [PMID 23557933]; aristolochic acid A [PMID 33212167]; benzo[a]pyrene [PMID 27901495]; butanal [PMID 26079696]; methotrexate [PMID 17400583]; sodium arsenite [PMID 28589171]; sulforaphane [PMID 31838189].